Heme A biosynthesis in Anaplasma marginale (strain St. Maries)

Class: Porphyrin-containing compound metabolism

Sub-pathway: heme A from heme O
Step 1 of 1: Heme A synthase, gene ctaA (AM141), UniProt Q5PBP7, EC 1.17.99.9
  Fe(II)-heme o + 2 A + H2O => Fe(II)-heme a + 2 AH2 [RHEA:63388]
  Cofactors: heme b
  Location: Cell membrane; Multi-pass membrane protein
  Evidence for the pathway: by sequence model
